MNXR192270: nitrite:nitrite oxidoreductase

Reaction: 3 nitrite + 2 H(+) = 2 nitric oxide + nitrate + H2O
Mass and charge balanced.
Compounds:
- nitrite (MNXM107; chebi:16301), NO2, charge -1, SMILES O=N[O-]
- H(+) (MNXM1; mnx:PROTON), H, charge 1, SMILES [H+]
- nitric oxide (MNXM1107902; chebi:16480), NO, charge 0, SMILES [N]=O
- nitrate (MNXM732398; chebi:17632), NO3, charge -1, SMILES O=[N+]([O-])[O-]
- H2O (WATER; mnx:WATER), H2O, charge 0, SMILES [H]O[H]
EC numbers: 1.7.6.1 (nitrite dismutase)

The same reaction in each source database:
- MetaCyc RXN-12316: 3 nitrite + 2 H+ = 2 nitric oxide + nitrate + H2O
- Rhea 31367: 3 nitrite + 2 H(+) = 2 nitric oxide + nitrate + H2O
- ModelSEED rxn16597 (nitrite:nitrite oxidoreductase; Nitrophorin 7; Prolixin S; R09751; nitrite dismutase): 3 Nitrite = H2O + H+ + Nitrate + 2 NO
